Pathway: L-arginine biosynthesis
Organism: Phytophthora infestans (strain T30-4) (Potato late blight agent)

Class: Amino-acid biosynthesis

Sub-pathway: L-ornithine and N-acetyl-L-glutamate from L-glutamate and N(2)-acetyl-L-ornithine (cyclic)
Step 1 of 1: Arginine biosynthesis bifunctional protein ArgJ, mitochondrial, gene PITG_04698, UniProt D0N1U4, EC 2.3.1.35, 2.3.1.1
  N(2)-acetyl-L-ornithine + L-glutamate = N-acetyl-L-glutamate + L-ornithine [RHEA:15349]
  L-glutamate + acetyl-CoA = N-acetyl-L-glutamate + CoA + H(+) [RHEA:24292]
  Location: Mitochondrion matrix
  Evidence for the pathway: by sequence model

Sub-pathway: N(2)-acetyl-L-ornithine from L-glutamate
Step 1 of 4: Arginine biosynthesis bifunctional protein ArgJ, mitochondrial, gene PITG_04698, UniProt D0N1U4, EC 2.3.1.35, 2.3.1.1
  N(2)-acetyl-L-ornithine + L-glutamate = N-acetyl-L-glutamate + L-ornithine [RHEA:15349]
  L-glutamate + acetyl-CoA = N-acetyl-L-glutamate + CoA + H(+) [RHEA:24292]
  Location: Mitochondrion matrix
  Evidence for the pathway: by sequence model
